# SCAP, SREBP cleavage activating protein (Drosophila melanogaster)

Lipid-related gene in the LIPID MAPS Proteome Database (LMP009170). Gene ID 35529. UniProt A1Z6J2.

Synonyms: CG14592; CG33131; CG8356; Dmel\CG33131; dscap; dScap; dSCAP; Scap; Scap_Dm
Map Location: 42A8-42A8
GO process: protein processing (NAS); sterol regulatory element binding protein cleavage (NAS)
GO component: integral component of membrane (IEA)
Domains: Quinonprotein alcohol dehydrogenase-like superfamily; Sterol-sensing domain; WD40-repeat-containing domain; WD40/YVTN repeat-like-containing domain; WD40_repeat